Possible Homo sapiens genes, matched automatically to the figure's text: AASS, TLR4, IL1B, IL16

Caption: Current schematic model of metabolic immunomodulation of macrophage functional phenotype presented as classically activated M1 (red boxes and lines) and alternately activated M2 (yellow boxes and lines), based on currently published research. Grey “glycolysis” textbox indicative of homeostatic metabolism in M0/M1/M2. Colored textboxes indicate energetic investment in metabolic pathways during polarization (M1/M2). Solid lines indicate metabolic pathways of interest to polarization (M1/M2; simplified for overall view). Dashed lines indicate pathogen-derived metabolites or pathogen-directed metabolites of host-pathogen metabolic interaction. Yellow stars on pathogen indicate effects of benefit to survival of the pathogen and red explosive shapes on pathogen indicate effects of harm to pathogen survival.Source: Original art by co-author Tyler Lawton; pathway model based on referenced research in body of review article.
Paper: Metabolic Immunomodulation of Macrophage Functional Plasticity in Non-Healing Wounds. Catherine B. Anders, et al. Curr Opin Infect Dis. ;32(3):204-209. PMC7024605, F2
Pathway figure: Metabolic Immunomodulation of Macrophage Functional Plasticity in Non-Healing Wounds
